Relations of Homo sapiens PPP1R12A in Comparative Toxicogenomics Database, through Pathway Commons
This database curates links between chemicals and genes. Its gene-to-gene pairs are inferred by rule, often only because both genes are linked to the same chemical, so the cited papers may not show a direct effect.

PPP1R12A has its state changed by AGT; NUAK1 [PMID 18088087, 18212344, 18669648, 18707149, 19351860, 19362540 and 38 more]; OGA; PDGFB; PRKD1 [PMID 37963515]; TNF.
PPP1R12A is affected by (+)-catechin [PMID 24763279]; (-)-epigallocatechin 3-gallate [PMID 22079256]; (R)-noradrenaline [PMID 37963515]; 17beta-estradiol [PMID 14699072]; 18alpha-glycyrrhetinic acid [PMID 31325423]; 2,2',4,4'-Tetrabromodiphenyl ether [PMID 31675489]; 2,4,6-tribromophenol [PMID 31675489]; 3,3',5,5'-tetrabromobisphenol A [PMID 31675489]; 4,4'-sulfonyldiphenol [PMID 34186270]; Bisphenol B [PMID 34186270]; Cuprizon [PMID 34122009]; Delta(9)-tetrahydrocannabinol [PMID 16597638]; FR900359 [PMID 37730182]; Mercury [PMID 16823088]; Resveratrol [PMID 24965170]; acetylsalicylic acid [PMID 11906190]; aflatoxin B1 [PMID 30157460]; all-trans-retinoic acid [PMID 33167477]; aristolochic acid A [PMID 33212167]; benzatropine [PMID 34122009]; benzene-1,2,4-triol [PMID 17572062]; benzo[a]pyrene diol epoxide I [PMID 19150397, 20018196]; bisphenol A [PMID 31675489, 37567409]; caffeine [PMID 35688186]; capsaicin [PMID 21474433].
PPP1R12A is affected by capsazepine [PMID 21474433]; carbamazepine [PMID 24352538]; cisplatin [PMID 27392435]; colforsin daropate hydrochloride [PMID 21474433]; copper(II) sulfate [PMID 19549813]; coumarin [PMID 35688186]; coumestrol [PMID 19167446]; decabromodiphenyl ether [PMID 31675489]; dorsomorphin [PMID 24965170]; doxorubicin [PMID 19915844, 29803840]; endosulfan [PMID 28108160]; enzyme inhibitor [PMID 23301498]; genistein [PMID 22228119]; hexadecanoic acid [PMID 28073184]; hydralazine [PMID 17183730]; ivermectin [PMID 32959892]; methyl methanesulfonate [PMID 23649840]; potassium chromate [PMID 22079256]; quercetin [PMID 35688186]; testosterone enanthate [PMID 17440010]; valproic acid [PMID 17183730, 21427059, 23179753, 25979313, 27188386, 29154799].